EA activated EPO mediated Src signaling pathway and VEGF signaling pathway to promote angiogenesis in CIRI rat brain tissue
Electroacupuncture attenuates ischemic injury after stroke and promotes angiogenesis via activation of EPO mediated Src and VEGF signaling pathways. Lifen Wang, et al. PLoS One. 2022;17(9):e0274620. PMC9477374, F6

EA at GV26 increased the expression of EPO in the brain tissue of CIRI rats and promoted angiogenesis by activating the downstream Src signaling pathway. In addition, the increased EPO enhanced the pro-angiogenesis effect of EA at GV26 by promoting the expression of VEGF.

Candidate Homo sapiens genes, from OCR of the figure and alias matching: EPO, EPOR, SRC
